ZSCAN32: pathway-derived functional interactions
Reactome functional interaction network. Organism: Homo sapiens.

- ZSCAN32 is acted on by [expression control] PBX3.